One subsystem of Bordbar2011_TissueSpecific-Hepatocyte_MetabolicNetwork (BioModels MODEL1111070001), a genome-scale metabolic model of Homo sapiens: 2 reactions and 7 genes.

reaction | equation | compartment | EC | gene rule | PMID
UTP-glucose-1-phosphate uridylyltransferase | D-Glucose 1-phosphate + H+ + UTP <-> Diphosphate + UDPglucose | cytoplasm | - | NM_006759.3 or NM_001001521.1 | -
glycogen synthase (UDPGlc) | UDPglucose -> Glycogen C6H10O5 + H+ + UDP | cytoplasm | - | (NM_001079855.1 and NM_002103.3) or (NM_004130.2 and NM_021957.2) or (NM_004130.2 and NM_002103.3) or (NM_003918.1 and NM_021957.2) or (NM_003918.1 and NM_002103.3) or (NM_001079855.1 and NM_021957.2) | -

Subsystem: Glycogen Metabolism